Peramivir Action Pathway (SMP0126062, PW127638)

Organism: Homo sapiens
Category: Metabolite Pathway / Drug Action

Description:
Peramivir, also known as Rapivab, is an antiviral agent used to treat acute uncomplicated influenza A and B. Being a specific influenza virus neuraminidase inhibitor, peramivir works by preventing new viruses from emerging out of infected host cells. Viral Neuraminidase helps viruses to be released from the plasma membrane of the host cell after budding by cleaving terminal sialic acid residues from glycan structures on the surface of the infected cell. The active site of the neuraminidase enzyme is highly conserved, making it a good structure to inhibit. By inhibiting the NA catalytic site, peramivir causes viruses to aggregate and fail to be released from the cell surface. This drug has a low bioavailability when taken orally, so the only available formulation is the injectable intravenous.

Compounds and other labels in the diagram:
Calcium; Manganese; N-Acetylneuraminic acid; Protein; Sialic acid

References:
PMID 29126136, PMID 16325932, PMID 24997412, PMID 27065996